Relations of Homo sapiens LINC02621 in Comparative Toxicogenomics Database, through Pathway Commons

LINC02621 is affected by S-(1,2-dichlorovinyl)-L-cysteine [PMID 35811015]; lipopolysaccharide [PMID 35811015].